Relations of Homo sapiens AMBRA1 in Comparative Toxicogenomics Database, through Pathway Commons
Gene-to-gene relations here were derived automatically, often by joining two papers through a shared chemical. They need not mean that one gene acts on the other.

AMBRA1 is affected by Arsenic [PMID 25304211]; CCCP [PMID 24879156]; FR900359 [PMID 37730182]; N(alpha)-methyl-L-tryptophan [PMID 31054353]; Vitamin E [PMID 19244175]; benzo[a]pyrene [PMID 26238291, 27901495]; bisphenol A [PMID 31601247]; buprofezin [PMID 36287832]; cisplatin [PMID 26763392, 30871063]; copper(II) sulfate [PMID 19549813]; dicrotophos [PMID 28302478]; formaldehyde [PMID 20655997, 27905399]; gallic acid [PMID 34408198]; promethazine [PMID 31682805].
AMBRA1 is in a complex with PRKN.